Relations of Homo sapiens TUBA8 in Recon X, through Pathway Commons
These relations were computed from reaction records, so a cited paper may support only one of the underlying steps.

TUBA8 catalyses a step that follows the step catalysed by ABCD1 [PMID 7876265, 11124748, 11411544, 17039367, 18854420, 20558530 and 1 more]; ABCD2 [PMID 11124748, 17039367, 18854420, 20626744]; ACAA1 [PMID 2303409, 7567999, 7649996, 7775433, 7846063, 7923814 and 21 more]; ACAA2 [PMID 7567999, 7649996, 7775433, 7846063, 7923814, 7946524 and 13 more]; ACADL [PMID 1047780, 7775433, 7923814, 8973539, 9469587, 9568246 and 6 more]; ACADM [PMID 1047780, 7923814, 8943006, 8973539, 9469587, 9568246 and 6 more]; ACADSB [PMID 1047780, 7923814, 8973539, 9469587, 9568246, 9819701 and 3 more]; ACAT2 [PMID 3821403, 7876265, 9827430, 10319576, 10709653, 11108725 and 12 more]; ACOT2 [PMID 3821403, 7876265, 9827430, 10092594, 10709653, 10944470 and 11 more]; ACOT4 [PMID 3821403, 7876265, 9153233, 9827430, 10092594, 10578051 and 21 more]; ACOT8 [PMID 1121274, 3746130, 3821403, 6378901, 7876265, 9153233 and 25 more]; ACOX1 [PMID 1047780, 2303409, 7649996, 7775433, 7923814, 8973539 and 22 more]; ACOX2 [PMID 7649996, 7775433, 7923814, 9271077, 9568246, 9862787 and 8 more]; ACOX3 [PMID 1047780, 7649996, 7775433, 7923814, 8973539, 9271077 and 12 more]; ACSL1 [PMID 3821403, 7876265, 9784915, 9827430, 10479480, 10675551 and 14 more]; ACSL3 [PMID 3821403, 7876265, 9784915, 9827430, 10479480, 10675551 and 14 more]; ACSL4 [PMID 3821403, 7876265, 9784915, 9827430, 10479480, 10675551 and 14 more]; ACSL5 [PMID 3821403, 7876265, 9784915, 9827430, 10479480, 10675551 and 14 more]; ACSS1 [PMID 4140137, 4190298, 10727395]; ACSS2 [PMID 4140137, 4190298, 10727395]; ACSS3 [PMID 4140137, 4190298, 10727395]; ALDH1B1 [PMID 7775433, 11356164, 12654921]; ALDH2 [PMID 7775433, 11356164, 12654921]; ALDH3A2 [PMID 7775433, 11356164, 12654921]; ALDH7A1 [PMID 7775433, 11356164, 12654921].
TUBA8 catalyses a step that follows the step catalysed by ALDH9A1 [PMID 7775433, 11356164, 12654921]; ALDOB [PMID 1735445, 1988962, 2355017, 3821403, 6361812, 7876265 and 14 more]; ALDOC [PMID 1735445, 1988962, 2355017, 3821403, 6361812, 7876265 and 14 more]; AOX1 [PMID 4452359, 6137188, 7567999, 7834997, 8962082, 11750882]; BAAT [PMID 3821403, 7876265, 9153233, 9827430, 10092594, 10578051 and 21 more]; CMAS [PMID 4452359, 6137188, 7567999, 7834997, 8962082, 11750882]; CRAT [PMID 3821403, 7654220, 7829107, 7876265, 9827430, 10709653 and 12 more]; CROT [PMID 2005, 3821403, 7829107, 7876265, 9827430, 10709653 and 13 more]; CYP4F8 [PMID 10405341, 10727395]; DBI [PMID 8001684, 9827430, 11859412, 15060085, 16908521, 20511713]; DECR1 [PMID 7775433, 10407780, 11356170]; DECR2 [PMID 2303409, 7775433, 10407780, 10419495, 11514237, 12054595]; EBP [PMID 7946524, 10391219]; ECH1 [PMID 7558027, 7775433, 10319576, 10407780, 11111079]; ECHS1 [PMID 4452359, 6137188, 7567999, 7649996, 7775433, 7834997 and 18 more]; ECI1 [PMID 7775433, 7923814, 9568246, 9920399, 10407780, 11356164]; ECI2 [PMID 2303409, 7775433, 7876265, 7923814, 9568246, 9920399 and 11 more]; EHHADH [PMID 7876265, 11411544, 20558530]; ESD [PMID 4436331, 8460164, 10727395]; FASN [PMID 4452359, 6137188, 7567999, 7834997, 8962082, 11750882 and 2 more]; GGT1 [PMID 4452359, 6137188, 7567999, 7834997, 8962082, 11750882]; GGT5 [PMID 4452359, 6137188, 7567999, 7834997, 8962082, 11750882]; GLYCTK [PMID 4452359, 4561013, 6137188, 7567999, 7834997, 8962082 and 2 more]; GNPAT [PMID 3821403, 7876265, 9459311, 9827430, 10709653, 11124748 and 10 more]; HADH [PMID 4452359, 6137188, 7567999, 7649996, 7775433, 7834997 and 19 more].
TUBA8 catalyses a step that follows the step catalysed by HADHB [PMID 7567999, 7649996, 7775433, 7846063, 7923814, 7946524 and 14 more]; HSD17B10 [PMID 4452359, 6137188, 7567999, 7649996, 7775433, 7834997 and 19 more]; HSD17B4 [PMID 2303409, 4452359, 6137188, 7558027, 7567999, 7649996 and 33 more]; IDH1 [PMID 1735445, 1988962, 2355017, 3821403, 6361812, 7876265 and 14 more]; IDH2 [PMID 1735445, 1988962, 2355017, 3821403, 6361812, 7876265 and 14 more]; ITPA [PMID 1735445, 1988962, 2355017, 3821403, 6361812, 7876265 and 15 more]; IVD [PMID 8943006, 10709654, 11356170]; LSS [PMID 7946524, 11969204, 17925399, 17925400, 18830876, 18830877]; MECR [PMID 4452359, 6137188, 7567999, 7834997, 8962082, 11750882]; MTHFD1 [PMID 10727395]; MYO5B [PMID 7567999, 7946524, 11969204]; OLAH [PMID 4452359, 6137188, 7567999, 7834997, 8962082, 9159116 and 1 more]; OXSM [PMID 7567999]; PECR [PMID 4452359, 6137188, 7567999, 7834997, 8962082, 11750882]; SCP2 [PMID 3821403, 7876265, 9827430, 10706581, 10709653, 11124748 and 10 more]; SLC27A2 [PMID 3821403, 7876265, 9784915, 9827430, 10479480, 10675551 and 14 more]; SLC7A9 [PMID 10727395, 12739169].
TUBA8 catalyses a step that precedes the step catalysed by ACAA1 [PMID 3821403, 7567999, 7649996, 7775433, 7846063, 7876265 and 28 more]; ACAA2 [PMID 7567999, 7649996, 7775433, 7846063, 7923814, 7946524 and 18 more]; ACADL [PMID 1047780, 7775433, 7923814, 8973539, 9469587, 9568246 and 6 more]; ACADM [PMID 1047780, 2565344, 3035565, 7923814, 8188708, 8973539 and 9 more]; ACADS [PMID 2565344, 3035565, 8188708, 11580916, 20195903, 20490924]; ACADSB [PMID 1047780, 7923814, 8973539, 9469587, 9568246, 9819701 and 3 more]; ACADVL [PMID 8188708, 11580916, 20195903, 20490924]; ACAT1 [PMID 676035, 8188708, 11580916]; ACAT2 [PMID 3821403, 7876265, 9827430, 10709653, 11108725, 11124748 and 10 more]; ACOT2 [PMID 8188708, 9153233, 10092594, 10578051, 10817395, 10944470 and 6 more]; ACOT4 [PMID 9153233, 9827430, 10092594, 10578051, 11124748, 15007068 and 4 more]; ACOT7 [PMID 8188708, 9153233, 10092594, 10578051, 10817395, 10944470 and 6 more]; ACOT8 [PMID 9153233, 9827430, 10092594, 10578051, 11124748, 12651823 and 5 more]; ACOX1 [PMID 1047780, 7775433, 7923814, 8973539, 9568246, 9920399 and 9 more]; ACOX3 [PMID 1047780, 7775433, 7923814, 8973539, 9568246, 9920399 and 4 more]; ACSL1 [PMID 8188708, 9784915, 10479480, 10675551, 11580916, 11707336]; ACSL3 [PMID 8188708, 9784915, 10479480, 10675551, 11580916, 11707336]; ACSL4 [PMID 8188708, 9784915, 10479480, 10675551, 11580916, 11707336]; ACSL5 [PMID 8188708, 9784915, 10479480, 10675551, 11580916, 11707336]; ACSM1 [PMID 3297476, 8188708, 11470804, 11580916]; ACSS1 [PMID 4140137, 4190298, 4326157, 8188708, 10727395, 11150295 and 1 more]; ACSS2 [PMID 4140137, 4190298, 10727395]; ACSS3 [PMID 4140137, 4190298, 10727395]; ADH1A [PMID 8188708, 11580916]; ADH1B [PMID 8188708, 11580916].
TUBA8 catalyses a step that precedes the step catalysed by ADH1C [PMID 8188708, 11580916]; ADH4 [PMID 8188708, 11580916]; ADH5 [PMID 8188708, 11580916]; ADH6 [PMID 8188708, 11580916]; ADH7 [PMID 8188708, 11580916]; ALDH1B1 [PMID 7775433, 11356164, 12654921]; ALDH1L1 [PMID 10727395]; ALDH2 [PMID 7775433, 11356164, 12654921]; ALDH3A2 [PMID 7775433, 11356164, 12654921]; ALDH6A1 [PMID 1527093, 6418146, 8188708, 10947204, 11580916]; ALDH7A1 [PMID 7775433, 11356164, 12654921]; ALDH9A1 [PMID 7775433, 11356164, 12654921]; AOX1 [PMID 4452359, 6137188, 7567999, 7834997, 8962082, 11750882]; BAAT [PMID 9153233, 10092594, 10578051, 11124748, 16103133, 16940157]; BCKDHA [PMID 1429740, 2914958, 8188708, 11580916]; BCKDHB [PMID 1429740, 2699399, 2914958, 8188708, 9665099, 11580916]; CAT [PMID 3821403, 7876265, 8769411, 9827430, 10709653, 11124748 and 13 more]; CMAS [PMID 4452359, 6137188, 7567999, 7834997, 8962082, 11750882]; CPT2 [PMID 1528846, 1988962, 8188708, 11274214, 11580916]; CRAT [PMID 3759988, 3821403, 7829107, 7876265, 8188708, 9827430 and 14 more]; CROT [PMID 2005, 9827430, 11356164, 11411544, 12651823, 15060085 and 2 more]; DBT [PMID 1429740, 2914958, 8188708, 11580916]; DECR1 [PMID 7775433, 10407780, 11356170]; DECR2 [PMID 7775433, 10407780, 12054595]; DHCR24 [PMID 7946524, 17984220, 19520779, 19520780].
TUBA8 catalyses a step that precedes the step catalysed by DLD [PMID 1429740, 1542694, 2914958, 8188708, 11580916, 12372595 and 1 more]; DLST [PMID 1542694, 8188708, 11580916]; ECH1 [PMID 7558027, 7775433, 10319576, 10407780, 11111079]; ECHS1 [PMID 4452359, 6137188, 7567999, 7649996, 7775433, 7834997 and 23 more]; ECI1 [PMID 7775433, 7923814, 9568246, 9920399, 10407780, 11356164]; ECI2 [PMID 2303409, 7775433, 7923814, 9568246, 9920399, 10407780 and 10 more]; EHHADH [PMID 11124748]; ENPP1 [PMID 1121274, 1679347, 3194209, 6378901, 8188708, 8241273 and 1 more]; ENTPD1 [PMID 7592562, 8188708, 11580916]; ENTPD3 [PMID 7592562, 8188708, 11580916]; ENTPD8 [PMID 7592562, 8188708, 11580916]; ESD [PMID 4436331, 8460164, 10727395]; FASN [PMID 4452359, 6137188, 7567999, 7834997, 8962082, 11750882 and 2 more]; GCAT [PMID 8188708, 10712613, 11580916]; GGT1 [PMID 4452359, 6137188, 7567999, 7834997, 8962082, 11750882]; GGT5 [PMID 4452359, 6137188, 7567999, 7834997, 8962082, 11750882]; GLYAT [PMID 657530, 3707752, 8188708, 10079066, 10903396, 11406611 and 1 more]; GLYCTK [PMID 220505, 4452359, 5671058, 6137188, 7567999, 7834997 and 2 more]; GMPS [PMID 4073493, 8188708, 11580916]; HADH [PMID 4452359, 6137188, 7567999, 7649996, 7775433, 7834997 and 23 more]; HADHB [PMID 7567999, 7649996, 7775433, 7846063, 7923814, 7946524 and 18 more]; HIBADH [PMID 7527207, 8188708, 11580916]; HSD17B10 [PMID 4452359, 6137188, 7567999, 7649996, 7775433, 7834997 and 19 more]; HSD17B4 [PMID 4452359, 6137188, 7558027, 7567999, 7649996, 7775433 and 26 more]; ITPA [PMID 10727395].
TUBA8 catalyses a step that precedes the step catalysed by MCAT [PMID 8188708, 11580916, 12882974]; MCCC1 [PMID 7059658, 8188708, 11580916]; MCCC2 [PMID 7059658, 8188708, 11580916]; MECR [PMID 4452359, 6137188, 7567999, 7834997, 8962082, 11750882]; MTHFD1 [PMID 10727395]; MYO5B [PMID 7567999, 7946524, 11969204]; NAGS [PMID 7126172, 8188708, 8898873, 11580916, 12459178, 12594532]; OGDH [PMID 1542694, 8188708, 11580916]; OLAH [PMID 4452359, 6137188, 7567999, 7834997, 8962082, 9159116 and 1 more]; OXSM [PMID 7567999]; PANK1 [PMID 1121274, 1679347, 3194209, 6378901, 8188708, 8241273 and 1 more]; PANK2 [PMID 1121274, 1679347, 3194209, 6378901, 8188708, 8241273 and 1 more]; PANK3 [PMID 1121274, 1679347, 3194209, 6378901, 8188708, 8241273 and 1 more]; PANK4 [PMID 1121274, 1679347, 3194209, 6378901, 8188708, 8241273 and 1 more]; PDHA1 [PMID 8188708, 11580916, 12372595, 16436377]; PDHA2 [PMID 8188708, 11580916, 12372595, 16436377]; PDHB [PMID 8188708, 11580916, 12372595, 16436377]; PDHX [PMID 1542694, 8188708, 11580916, 12372595, 16436377]; PECR [PMID 4452359, 6137188, 7567999, 7834997, 8962082, 11750882]; PTS [PMID 10727395]; SC5D [PMID 7946524, 10344195]; SCD [PMID 8076640, 8188708, 9620315, 11580916]; SCD5 [PMID 8076640, 8188708, 9620315, 11580916]; SCP2 [PMID 8188708, 10706581, 11580916]; SLC25A16 [PMID 8188708, 11580916, 14598172].
TUBA8 catalyses a step that precedes the step catalysed by SLC26A4 [PMID 10727395, 12759755]; SLC7A9 [PMID 10727395, 12739169]; SPR [PMID 1735445, 1988962, 2355017, 6361812, 7892212, 8188708 and 1 more]; SUCLA2 [PMID 8188708, 9765291, 11580916, 13783048]; SUCLG1 [PMID 8188708, 9765291, 11580916, 13783048]; SUCLG2 [PMID 8188708, 9765291, 11580916, 13783048]; TM7SF2 [PMID 7946524, 11969204, 16784888].
TUBA8 controls consumption of (15Z)-tetracosenoyl-CoA [PMID 20626744]; (2-trans,6-cis)-dodeca-2,6-dienoyl-CoA [PMID 7923814, 9568246, 9920399, 10407780, 20558530]; (3S)-3-Hydroxy-cis,cis-palmito-7,10-dienoyl-CoA [PMID 7775433, 7923814, 9568246, 9920399, 10407780]; (3Z,6Z)-dodecadienoyl-CoA [PMID 2303409, 10407780, 10419495]; (6Z,9Z,12Z,15Z)-octadecatetraenoyl-CoA [PMID 20558530]; (E)-2,3-didehydropristanoyl-CoA [PMID 11060359]; (R)-3-Hydroxydodecanoyl-[acp] [PMID 4452359, 6137188, 7567999, 7834997, 8962082, 11750882]; (R)-3-hydroxybutanoyl-CoA(4-) [PMID 7558027, 10319576, 11111079]; 2,5-diamino-6-ribosylamino-4(3H)pyrimidinone 5'-triphosphate [PMID 10727395]; 3-Hydroxy-2,6-dimethyl-5-methylene-heptanoyl-CoA; 3-Oxodecanoyl-[acp] [PMID 4452359, 6137188, 7567999, 7834997, 8962082, 11750882]; 3-Oxododecanoyl-[acp] [PMID 4452359, 6137188, 7567999, 7834997, 8962082, 11750882]; 3-Oxooctanoyl-[acp] [PMID 4452359, 6137188, 7567999, 7834997, 8962082, 11750882]; 3-Oxotetradecanoyl-[acp] [PMID 4452359, 6137188, 7567999, 7834997, 8962082, 11750882]; 3-hydroxy-2-methylpropanoyl-CoA(4-) [PMID 8188708, 11580916]; 3-oxopalmitoyl-[acyl-carrier protein] [PMID 4452359, 6137188, 7567999, 7834997, 8962082, 11750882]; 3-oxopristanoyl-CoA(4-) [PMID 11060359]; 3alpha,7alpha,12alpha-trihydroxy-5beta-cholest-24-en-26-oyl-CoA [PMID 10709654]; 4(R),8-dimethyl-trans-2-nonenoyl-CoA [PMID 9469587, 9819701, 10407780]; 4,4-dimethyl-5alpha-cholesta-8,14,24-trien-3beta-ol [PMID 7946524, 11969204]; 5alpha-cholest-7-en-3beta-ol [PMID 7946524]; 5alpha-cholesta-7,24-dien-3beta-ol [PMID 7946524]; 7,8-dihydroneopterin 3'-triphosphate(4-) [PMID 10727395]; Dodecanoyl-ACP (n-C12:0ACP) [PMID 4452359, 6137188, 7567999, 7834997, 8962082, 11750882]; Hexanoyl-[acp] [PMID 4452359, 6137188, 7567999, 7834997, 8962082, 11750882].
TUBA8 controls consumption of acetoacetyl-CoA(4-) [PMID 10319576, 11111079]; acryloyl-CoA(4-) [PMID 8188243]; adipoyl-CoA [PMID 9827430, 15060085]; carboxyacetyl-[acyl-carrier protein] [PMID 4452359, 6137188, 7567999, 7834997, 8962082, 11750882]; cis-2-Methyl-5-isopropylhexa-2,5-dienoyl-CoA; cis-dodec-3-enoyl-CoA(4-) [PMID 2303409, 10419495]; coenzyme A(4-) [PMID 3821403, 7876265, 9827430, 10709653, 11124748, 11296696 and 9 more]; coproporphyrinogen I [PMID 17360334]; crotonoyl-CoA(4-) [PMID 7558027]; decanoyl-CoA(4-) [PMID 11411544]; decanoyl-[acyl-carrier protein] [PMID 4452359, 6137188, 7567999, 7834997, 8962082, 11750882]; formamidopyrimidine nucleoside triphosphate [PMID 10727395]; formate [PMID 7946524, 10727395, 11969204]; hexanoyl-CoA [PMID 12654921]; holo-[acyl-carrier protein] [PMID 4452359, 6137188, 7567999, 7834997, 8962082, 11750882]; lanosterol [PMID 7946524, 11969204]; lauroyl-CoA(4-) [PMID 11411544]; myristoyl-CoA(4-) [PMID 11411544]; myristoyl-[acyl-carrier protein] [PMID 4452359, 6137188, 7567999, 7834997, 8962082, 11750882]; octanoyl-CoA(4-) [PMID 11411544]; octanoyl-[acyl-carrier protein] [PMID 4452359, 6137188, 7567999, 7834997, 8962082, 11750882]; palmitoyl-CoA(4-) [PMID 7876265, 11411544]; tetracosanoyl-CoA; trans-2-Methyl-5-isopropylhexa-2,5-dienoyl-CoA; trans-Dec-2-enoyl-[acp] [PMID 7567999].
TUBA8 controls consumption of trans-Dodec-2-enoyl-[acp] [PMID 7567999]; trans-Hex-2-enoyl-[acp] [PMID 7567999]; trans-Tetradec-2-enoyl-[acp] [PMID 7567999]; trans-dec-2-enoyl-CoA [PMID 20558530]; trans-dec-2-enoyl-CoA(4-) [PMID 7775433, 11356164]; trans-dec-3-enoyl-CoA [PMID 7775433, 11356164]; trans-dodec-2-enoyl-CoA(4-) [PMID 10709653, 11296696, 11330072, 16766224]; trans-hex-2-enoyl-CoA [PMID 12654921, 20064629]; uroporphyrinogen I [PMID 17360334].
TUBA8 controls production of (2-trans,6-cis)-dodeca-2,6-dienoyl-CoA [PMID 2303409, 7923814, 9568246, 9920399, 10407780, 10419495]; (3S)-3-Hydroxy-cis,cis-palmito-7,10-dienoyl-CoA [PMID 7775433, 7923814, 9568246, 9920399, 10407780]; (3Z,6Z)-dodecadienoyl-CoA [PMID 10407780, 20558530]; (E)-2,3-didehydropristanoyl-CoA [PMID 11060359]; (R)-3-Hydroxydodecanoyl-[acp] [PMID 4452359, 6137188, 7567999, 7834997, 8962082, 11750882]; (R)-3-hydroxybutanoyl-CoA(4-) [PMID 7558027, 10319576, 11111079]; 2,5-diamino-6-ribosylamino-4(3H)pyrimidinone 5'-triphosphate [PMID 10727395]; 3-Hydroxy-2,6-dimethyl-5-methylene-heptanoyl-CoA; 3-Oxodecanoyl-[acp] [PMID 4452359, 6137188, 7567999, 7834997, 8962082, 11750882]; 3-Oxododecanoyl-[acp] [PMID 4452359, 6137188, 7567999, 7834997, 8962082, 11750882]; 3-Oxooctanoyl-[acp] [PMID 4452359, 6137188, 7567999, 7834997, 8962082, 11750882]; 3-Oxotetradecanoyl-[acp] [PMID 4452359, 6137188, 7567999, 7834997, 8962082, 11750882]; 3-hydroxyisobutyrate [PMID 8188708, 11580916]; 3-hydroxypropanoyl-CoA(4-) [PMID 8188243]; 3-oxopalmitoyl-[acyl-carrier protein] [PMID 4452359, 6137188, 7567999, 7834997, 8962082, 11750882]; 3-oxopristanoyl-CoA(4-) [PMID 11060359]; 3alpha,7alpha,12alpha-trihydroxy-5beta-cholest-24-en-26-oyl-CoA [PMID 10709654]; 4(R),8-dimethyl-trans-2-nonenoyl-CoA [PMID 9469587, 9819701, 10407780]; 4,4-dimethyl-5alpha-cholesta-8,14,24-trien-3beta-ol [PMID 7946524, 11969204]; 5alpha-cholest-7-en-3beta-ol [PMID 7946524]; 5alpha-cholesta-7,24-dien-3beta-ol [PMID 7946524]; 7,8-dihydroneopterin 3'-triphosphate(4-) [PMID 10727395]; Dodecanoyl-ACP (n-C12:0ACP) [PMID 4452359, 6137188, 7567999, 7834997, 8962082, 11750882]; Hexanoyl-[acp] [PMID 4452359, 6137188, 7567999, 7834997, 8962082, 11750882]; acetoacetyl-CoA(4-) [PMID 10319576, 11111079].
TUBA8 controls production of acetyl-CoA(4-) [PMID 3821403, 7876265, 9827430, 10709653, 11124748, 11296696 and 9 more]; adipoyl-CoA [PMID 9827430, 15060085]; butyryl-CoA(4-) [PMID 11356164, 20064629]; carboxyacetyl-[acyl-carrier protein] [PMID 4452359, 6137188, 7567999, 7834997, 8962082, 11750882]; cis-2-Methyl-5-isopropylhexa-2,5-dienoyl-CoA; cis-dodec-3-enoyl-CoA(4-) [PMID 10709653, 11296696, 11330072, 16766224]; coenzyme A(4-) [PMID 8188708, 11580916]; coproporphyrinogen I [PMID 17360334]; crotonoyl-CoA(4-) [PMID 7558027]; decanoyl-CoA(4-) [PMID 10709653, 11296696, 11330072, 11411544, 16766224]; decanoyl-[acyl-carrier protein] [PMID 4452359, 6137188, 7567999, 7834997, 8962082, 11750882]; formamidopyrimidine nucleoside triphosphate [PMID 10727395]; formate [PMID 7946524, 10727395, 11969204]; hexanoyl-CoA [PMID 12654921]; holo-[acyl-carrier protein] [PMID 4452359, 6137188, 7567999, 7834997, 8962082, 11750882]; hydrogen peroxide [PMID 3821403, 7876265, 9827430, 10709653, 11124748, 11296696 and 8 more]; icosanoyl-CoA [PMID 11124748]; lanosterol [PMID 7946524, 11969204]; lauroyl-CoA(4-) [PMID 11411544]; myristoyl-CoA(4-) [PMID 7876265, 11411544]; myristoyl-[acyl-carrier protein] [PMID 4452359, 6137188, 7567999, 7834997, 8962082, 11750882]; octanoyl-CoA(4-) [PMID 11411544, 20558530]; octanoyl-[acyl-carrier protein] [PMID 4452359, 6137188, 7567999, 7834997, 8962082, 11750882]; succinyl-CoA(5-) [PMID 9827430, 15060085]; trans-2-Methyl-5-isopropylhexa-2,5-dienoyl-CoA.
TUBA8 controls production of trans-Dec-2-enoyl-[acp] [PMID 7567999]; trans-Dodec-2-enoyl-[acp] [PMID 7567999]; trans-Hex-2-enoyl-[acp] [PMID 7567999]; trans-Tetradec-2-enoyl-[acp] [PMID 7567999]; trans-dec-2-enoyl-CoA [PMID 2303409, 10419495]; trans-dec-2-enoyl-CoA(4-) [PMID 7775433, 11356164]; trans-dec-3-enoyl-CoA [PMID 7775433, 11356164]; trans-dodec-2-enoyl-CoA(4-) [PMID 2303409, 10419495]; trans-hex-2-enoyl-CoA [PMID 2303409, 10419495, 12654921]; uroporphyrinogen I [PMID 17360334].
TUBA8 is in a complex with ACAA1; ACOX1; HSD17B4.